Organism: Homo sapiens

Subunits:
Cyclin-A2 (CCNA2, UniProt P20248). Essential for the control of the cell cycle at the G1/S (start) and the G2/M (mitosis) transitions.
Transcription factor E2F4 (E2F4, UniProt Q16254). Transcription activator that binds DNA cooperatively with DP proteins through the E2 recognition site, 5'-TTTC[CG]CGC-3' found in the promoter region of a number of genes whose products are involved in cell cycle regulation or in DNA replication. The DRTF1/E2F complex functions in the control of cell-cycle progression from G1 to S phase. E2F4 binds with high affinity to RBL1 and RBL2. In some instances can also bind RB1. Specifically required for multiciliate cell differentiation: together with MCIDAS and E2F5, binds and activate genes required for centriole biogenesis.
Retinoblastoma-like protein 1 (RBL1, UniProt P28749). Key regulator of entry into cell division. Directly involved in heterochromatin formation by maintaining overall chromatin structure and, in particular, that of constitutive heterochromatin by stabilizing histone methylation. Recruits and targets histone methyltransferases SUV420H1 and SUV420H2, leading to epigenetic transcriptional repression. Controls histone H4 'Lys-20' trimethylation. Probably acts as a transcription repressor by recruiting chromatin-modifying enzymes to promoters. Potent inhibitor of E2F-mediated trans-activation. Forms a complex with adenovirus E1A and with SV40 large T antigen. May bind and modulate functionally certain cellular proteins with which T and E1A compete for pocket binding. May act as a tumor suppressor.

Enzyme or complex: E2F4-p107-cyclinA complex